Organism: Leuconostoc mesenteroides subsp. mesenteroides (strain ATCC 8293 / DSM 20343 / BCRC 11652 / CCM 1803 / JCM 6124 / NCDO 523 / NBRC 100496 / NCIMB 8023 / NCTC 12954 / NRRL B-1118 / 37Y)

Member: D-alanyl carrier protein, gene dltC (LEUM_1815), UniProt Q03V70
  Location: Cytoplasm
  Function: Carrier protein involved in the D-alanylation of lipoteichoic acid (LTA). The loading of thioester-linked D-alanine onto DltC is catalyzed by D-alanine--D-alanyl carrier protein ligase DltA. The DltC-carried D-alanyl group is further transferred to cell membrane phosphatidylglycerol (PG) by forming an ester bond, probably catalyzed by DltD. D-alanylation of LTA plays an important role in modulating the properties of the cell wall in Gram-positive bacteria, influencing the net charge of the cell wall.
  Evidence for the pathway: by sequence model

Pathway: lipoteichoic acid biosynthesis (cell wall biogenesis) in Leuconostoc mesenteroides subsp. mesenteroides (strain ATCC 8293 / DSM 20343 / BCRC 11652 / CCM 1803 / JCM 6124 / NCDO 523 / NBRC 100496 / NCIMB 8023 / NCTC 12954 / NRRL B-1118 / 37Y).
